Pdia3 (MGI:MGI:95834)
Organism: Mus musculus
Type: Gene Ontology causal activity model

Annotated activities:
- Pdia3 acts causally upstream of or within platelet aggregation [PMID 28576878]
- Pdia3 acts causally upstream of or within cellular response to interleukin-7 [PMID 29581031]
- Pdia3 acts causally upstream of or within positive regulation of extrinsic apoptotic signaling pathway [PMID 15858817]
- Pdia3 has protein binding; input Atp2a2 [PMID 23395171]
- Pdia3 has protein binding; input Tmem64 [PMID 23395171]
Other statements:
- Pdia3 (located in cell surface (part of platelet)) [PMID 19995400]
- Pdia3 (located in cell surface) [GO_REF:0000008]
- Pdia3 (located in endoplasmic reticulum) [PMID 9493907]